Ortholog: geranylgeranyl diphosphate synthase, type II
KEGG ortholog K13789
Symbol: GGPS
EC: 2.5.1.1, 2.5.1.10, 2.5.1.29

Reactions catalysed
- Dimethylallyl diphosphate + Isopentenyl diphosphate <=> Diphosphate + Geranyl diphosphate (R01658)
- Geranyl diphosphate + Isopentenyl diphosphate <=> Diphosphate + trans,trans-Farnesyl diphosphate (R02003)
- trans,trans-Farnesyl diphosphate + Isopentenyl diphosphate <=> Diphosphate + Geranylgeranyl diphosphate (R02061)

Pathways
- Terpenoid backbone biosynthesis (map00900)
- Metabolic pathways (map01100)
- Biosynthesis of secondary metabolites (map01110)

Modules
- C10-C20 isoprenoid biosynthesis, bacteria (M00364)
- C10-C20 isoprenoid biosynthesis, plants (M00366)

Functional classification
- KEGG Orthology (KO) > Brite Hierarchies > Protein families: metabolism > Prenyltransferases
- Enzymes > 2. Transferases > 2.5  Transferring alkyl or aryl groups, other than methyl groups > 2.5.1  Transferring alkyl or aryl groups, other than methyl groups (only sub-subclass identified to date) > 2.5.1.1  dimethylallyltranstransferase
- Enzymes > 2. Transferases > 2.5  Transferring alkyl or aryl groups, other than methyl groups > 2.5.1  Transferring alkyl or aryl groups, other than methyl groups (only sub-subclass identified to date) > 2.5.1.10  (2E,6E)-farnesyl diphosphate synthase
- Enzymes > 2. Transferases > 2.5  Transferring alkyl or aryl groups, other than methyl groups > 2.5.1  Transferring alkyl or aryl groups, other than methyl groups (only sub-subclass identified to date) > 2.5.1.29  geranylgeranyl diphosphate synthase
- Prenyltransferases > Terpene biosynthesis > Prenyl diphosphate synthase

Genes in model organisms
- Arabidopsis thaliana (thale cress): GGPS6, AT2G18620, GGPS4, GGPS2, AT3G14510, AT3G14530, GGPS3, AT3G20160, AT3G29430, AT3G32040, GGPS1, GGR
- Bacillus subtilis subsp. subtilis 168: ispA
- Oryza sativa japonica (Japanese rice): 4330260, 4343721, 9272383
- Pseudomonas aeruginosa PAO1: ispA
- Synechocystis sp. PCC 6803: crtE

Cross-references
- COG: COG0142
- GO: 0004161 0004337 0004311

References
- Okada K et al. Five geranylgeranyl diphosphate synthases expressed in different organs are localized into three subcellular compartments in Arabidopsis. Plant Physiol 122:1045-56 (2000) doi:10.1104/pp.122.4.1045
- Vandermoten S et al. New insights into short-chain prenyltransferases: structural features, evolutionary history and potential for selective inhibition. Cell Mol Life Sci 66:3685-95 (2009) doi:10.1007/s00018-009-0100-9
